Starch and sucrose metabolism (PW000941, pae00500)

Organism: Pseudomonas aeruginosa PAO1
Source: PAMDB

Proteins
1,4-alpha-glucan-branching enzyme (glgB, PA2153); Galactitol-specific phosphotransferase enzyme IIA component (gatA, PA4483); Galactitol-specific phosphotransferase enzyme IIB component (gatB, PA4484); Glucokinase (glk, PA3193); Glucose-6-phosphate isomerase (pgi, PA4732); Glycogen phosphorylase (glgP, PA2144); Maltose/maltodextrin import ATP-binding protein MalK (malK, PA2341); PTS system N-acetylglucosamine-specific EIICBA component (nagE, PA3761); PTS system fructose-specific EIIBC component (fruA, PA3560); Periplasmic beta-glucosidase (bglX, PA1726); Periplasmic trehalase (treA, PA2416); Phosphoglucomutase (pgm, PA5131); UTP--glucose-1-phosphate uridylyltransferase_ (galU, PA2023); dTDP-4-dehydrorhamnose 3,5-epimerase (rfbC, PA5164); dTDP-4-dehydrorhamnose reductase (rfbD, PA5162)

Metabolites
β-D-glucose 6-phosphate; ADP; Adenosine triphosphate; Alpha-D-glucose 6-phosphate; Amylose; Cellobiose; D-Fructose; D-Glucose; D-Maltose; D-tagatofuranose 6-phosphate; Deoxythymidine diphosphate-L-rhamnose; Dextrin; Fructose 1,6-bisphosphate; Fructose 6-phosphate; Galactose 1-phosphate; Glucose 1-phosphate; Glucose 6-phosphate; Glycogen; Hydrogen ion; Magnesium; Maltotetraose; Maltotriose; Methanol; NAD; NADH; NADP; NADPH; Phosphate; Pyridoxal 5'-phosphate; Pyrophosphate; Sucrose; Thymidine 5'-triphosphate; Trehalose; UDP-Glucose; UDP-Glucuronic acid; Uridine 5'-diphosphate; Uridine diphosphate glucuronic acid; Uridine triphosphate; Water; alpha-D-Glucose; alpha-D-Glucose 1,6-bisphosphate; b-D-Glucose; beta-D-Fructose 6-phosphate; beta-D-Glucose 6-phosphate; dTDP-D-Glucose; α,α-trehalose; β-D-glucose 1-phosphate

Reactions of these enzymes among the pathway's metabolites
1. Glucose 1-phosphate + Uridine triphosphate + Hydrogen ion => Pyrophosphate + UDP-Glucose; enzyme: UTP--glucose-1-phosphate uridylyltransferase_ (galU)
2. D-tagatofuranose 6-phosphate => β-D-glucose 6-phosphate; enzyme: Glucose-6-phosphate isomerase (pgi)
3. β-D-glucose 6-phosphate <=> D-tagatofuranose 6-phosphate; enzyme: Glucose-6-phosphate isomerase (pgi)